Reaction: Keratan sulfate II (core 2-linked) [side 1] = Keratan sulfate II (core 2-linked) [side 2]
Mass and charge balanced. Transport between compartments.
Compounds:
- Keratan sulfate II (core 2-linked) (MNXM7463; biggM:ksii_core2)

The same reaction in each source database:
- BiGG: Keratan sulfate II (core 2-linked) [model boundary] = Keratan sulfate II (core 2-linked) [extracellular]
- BiGG: Keratan sulfate II (core 2-linked) [extracellular] = Keratan sulfate II (core 2-linked) [Golgi]
- BiGG: Keratan sulfate II (core 2-linked) [lysosome] = Keratan sulfate II (core 2-linked) [extracellular]

Names: Keratan sulfate II (core 2-linked) exchange; Keratan sulfate II (core2) transport, golgi to extracellular; Keratan sulfate II (core 2) transport, extracellular to lysosome

Source identifiers: BiGG EX_ksii_core2_e, BiGG KSII_CORE2t, BiGG KSII_CORE2tly
MetaNetX MNXR100943
